Organism: Homo sapiens

Receptors in cell-cell communication lists:
HTR1A (5-hydroxytryptamine receptor 1A): listed by Cellinker (via LIANA)

Ligand: GNAI1
Protein name: Guanine nucleotide-binding protein G(i) subunit alpha-1